SynGO synapse annotation of Rpl23
Organism: Mus musculus
Type: Gene Ontology causal activity model
Rationale: 14/5/2018 Pim rule: NAS_CPLX_2 rationale: Polyribosomes are present in dendritic spines (PMID:12165474, electron microscopy). The ribosome is the central holoenzyme in the process of "translation (GO:0006412)". RL23 is a generally accepted constituent of the ribosome that together with other ribosomal subunits contributes to the intrinsic activity of the ribosomal complex.. No functions of RL23 are known independent from the ribosomal complex. Inference to term "translation (GO:0006412)" occurs_in "postsynapse (GO:0098794:)" is trivial. C_ref CC: PMID:12165474 (dendritic spine head) P_inf CC: SynGO ID #3156 P_inf CC additional: - Biesemann et al.(2014), PMID:24413018, TableS1, prep:synapse - Collins et al.(2006), PMID:16635246, consensus, prep:psd - Distler et al.(2014), PMID:25211037, Table S1, prep:synapse Complex membership: RL23protein is a fixed member of the 60S ribosomal subunit complex. - Shown in crystal structure (PMID:28138070, see Fig.1, name: ul14) - GO annotations to "structural constituent of ribosome (GO:0003735)" (ISO and IEA). Experimental description: "In-depth protein profiling of the postsynaptic density from mouse hippocampus using data-independent acquisition proteomics."
Gene products: Rpl23

Annotated activities:
1. activity of Rpl23 [author statement without traceable support: PMID 25211037]
   part of: translation at postsynapse [PMID 25211037]